Pathway: chondroitin sulfate biosynthesis
Organism: Homo sapiens (Human)

Class: Glycan metabolism

Member: Beta-1,3-galactosyltransferase 6, gene B3GALT6, UniProt Q96L58, EC 2.4.1.134
  3-O-(beta-D-galactosyl-(1->4)-beta-D-xylosyl)-L-seryl-[protein] + UDP-alpha-D-galactose => 3-O-(beta-D-galactosyl-(1->3)-beta-D-galactosyl-(1->4)-beta-D-xylosyl)-L-seryl-[protein] + UDP + H(+) [RHEA:11780] PMID:11551958, PMID:23664117
  Cofactors: Mn(2+)
  Location: Golgi apparatus, Golgi stack membrane; Single-pass type II membrane protein
  Evidence for the pathway: experimental (PMID:11551958)
Member: Dermatan-sulfate epimerase, gene DSE, UniProt Q9UL01, EC 5.1.3.19
  chondroitin 4'-sulfate = dermatan 4'-sulfate [RHEA:21084] PMID:16505484, PMID:19004833, PMID:7092807
  Cofactors: Mn(2+)
  Location: Endoplasmic reticulum membrane; Multi-pass membrane protein. Golgi apparatus membrane; Multi-pass membrane protein. Cytoplasmic vesicle membrane; Multi-pass membrane protein. Microsome membrane; Multi-pass membrane protein
  Evidence for the pathway: curator inference (PMID:16505484, PMID:19004833, PMID:7092807)
Member: Xylosyltransferase 1, gene XYLT1, UniProt Q86Y38, EC 2.4.2.26
  L-seryl-[protein] + UDP-alpha-D-xylose = 3-O-(beta-D-xylosyl)-L-seryl-[protein] + UDP + H(+) [RHEA:50192] PMID:11087729, PMID:11099377, PMID:15294915, PMID:15461586, PMID:23982343, PMID:29681470
  Cofactors: a divalent metal cation
  Location: Golgi apparatus membrane; Single-pass type II membrane protein. Secreted
  Function: Catalyzes the first step in the biosynthesis of chondroitin sulfate and dermatan sulfate proteoglycans, such as DCN. Transfers D-xylose from UDP-D-xylose to specific serine residues of the core protein (PubMed:15461586, PubMed:17189265, PubMed:23982343, PubMed:24581741). Required for normal embryonic and postnatal skeleton development, especially of the long bones (PubMed:23982343, PubMed:24581741). Required for normal maturation of chondrocytes during bone development, and normal onset of ossification (By similarity).
  Evidence for the pathway: experimental (PMID:17189265, PMID:23982343)
Member: Xylosyltransferase 2, gene XYLT2, UniProt Q9H1B5, EC 2.4.2.26
  L-seryl-[protein] + UDP-alpha-D-xylose = 3-O-(beta-D-xylosyl)-L-seryl-[protein] + UDP + H(+) [RHEA:50192] PMID:17189265, PMID:18023272, PMID:25748573, PMID:26027496
  Cofactors: Mg(2+), Mn(2+)
  Location: Golgi apparatus membrane; Single-pass type II membrane protein. Secreted
  Evidence for the pathway: experimental (PMID:17189265)
